Target: CCK2 receptor
Class: G protein-coupled receptor
Family: Cholecystokinin receptors
Genes: human CCKBR; mouse Cckbr; rat Cckbr

Ligands:
- Endogenous: CCK-33 [CCK] (agonist, full agonist; pIC50 8.8; human; PMID 8349705)
- Endogenous: CCK-4 [CCK] (agonist, full agonist; pIC50 7.5; human; PMID 8349705)
- Endogenous: CCK-8 [CCK|Cck|Cck] (agonist, full agonist; pIC50 9.9-10.0; human; PMID 7681836, 8349705)
- Endogenous: desulfated gastrin-14 [GAST] (agonist; human)
- Endogenous: desulfated gastrin-17 [GAST] (agonist; human)
- Endogenous: desulfated gastrin-34 [GAST] (agonist; human)
- Endogenous: desulfated gastrin-71 [GAST] (agonist; human)
- Endogenous: gastrin-14 [GAST] (agonist; human)
- Endogenous: gastrin-34 [GAST] (agonist; human)
- Endogenous: gastrin-71 [GAST] (agonist; human)
- Approved drug: pentagastrin (agonist, full agonist; pIC50 9.1; mouse; PMID 1975695)
- A-71378 (agonist, full agonist; pIC50 6.5; human; PMID 8914862)
- ARL-15849 (agonist, full agonist; pKi 6.6; rat; PMID 9476993)
- BBL-454 (agonist, full agonist; pKi 8.6; rat; PMID 14698161)
- BC-254 (agonist, full agonist; pKi 7.4; rat; PMID 1614411)
- BC-264 (agonist, full agonist; pIC50 9.5; rat; PMID 14698161)
- CCK-58 [CCK] (agonist, full agonist; pIC50 9.5; mouse; PMID 12370550)
- JMV310 (agonist, full agonist; pIC50 8.4; rat; PMID 1698251)
- PBC-264 (agonist, full agonist, selective; pIC50 9.1; rat; PMID 8720482)
- RB-400 (agonist, full agonist, selective; pKi 9.1; rat; PMID 14698161)
- [125I]DTyr-Gly-[(Nle28,31)CCK-26-33 (agonist, full agonist; pIC50 9.0; human; PMID 3410633)
- [125I]gastrin (agonist, full agonist; pIC50 9.0; human)
- [3H]PBC-264 (agonist, full agonist; pKd 9.7; rat; PMID 1614411)
- [3H]gastrin (agonist, full agonist; pIC50 9.0; human)
- desulfated cholecystokinin-8 (agonist, full agonist; pIC50 8.3-8.7; human; PMID 7681836)
- gastrin-17 [GAST] (agonist, full agonist, selective; pIC50 8.3; mouse; PMID 1975695)
- AG-041R (antagonist; pKi 8.3; human; PMID 11738246)
- CI-1015 (antagonist; pIC50 8.5; mouse; PMID 9438020)
- CI-988 (antagonist; pIC50 8.8; mouse; PMID 1975695)
- CI-988 (antagonist; pIC50 9.1; human; PMID 8914862)
- GV150013 (antagonist, selective; pIC50 9.4; human; PMID 11020274)
- GW-5823 (antagonist; pIC50 6.0; human; PMID 9276016)
- JNJ-26070109 (antagonist, selective; pIC50 8.5; human; PMID 21493750)
- L-365260 (antagonist, selective; pIC50 8.4; human; PMID 7681836)
- L-740093 (antagonist, selective; pIC50 9.2; human; PMID 11738246)
- LY-288513 (antagonist; pIC50 7.0; human; PMID 8914862)
- LY262691 (antagonist, selective; pIC50 7.5; rat; PMID 21228869)
- PD-135158 (antagonist; pIC50 8.9; human; PMID 8914862)
- PD-135666 (antagonist; pIC50 9.8; mouse; PMID 8605955)
- PD-140548 (antagonist; pIC50 6.6; rat; PMID 7684452)
- PD-149164 (antagonist; pIC50 10.1; mouse; PMID 8931944)
- RP-69758 (antagonist; pKi 8.0; rat; PMID 7813588)
- RP73870 (antagonist, selective; pIC50 8.0; rat; PMID 10385255)
- TP-680 (antagonist; pKi 5.7; rat; PMID 8730754)
- YF-476 (antagonist; pKi 9.6; human; PMID 11738246)
- YF-476 (antagonist, selective; pIC50 9.7; human; PMID 22607579, 9042983)
- YM-022 (antagonist, selective; pIC50 9.2; human; PMID 11738246)
- Z-360 (antagonist; pKi 9.3; human; PMID 17901954)
- [125I]-BDZ2 (antagonist; pKi 8.4; human; PMID 19271701)
- [125I]PD142308 (antagonist; pKd 9.6; guinea pig)
- [3H]JB-93182 (antagonist; pKd 9.5; rat; PMID 10217546)
- [3H]L365260 (antagonist; pKd 8.2-8.5; human; PMID 11738246)
- [3H]PD140376 (antagonist; pKi 9.7-10.0; guinea pig; PMID 8474432)
- devazepide (antagonist; pIC50 6.8; human; PMID 7681836)
- itriglumide (antagonist; pIC50 8.6; rat; PMID 10204685)
- lorglumide (antagonist; pIC50 5.5; human; PMID 8914862)
- tetronothiodin (antagonist; pIC50 6.7; human; PMID 8233061)

Rank order of potency: CCK-8, CCK-39, CCK-33, CCK-58 ≥ gastrin-17, desulfated cholecystokinin-8, CCK-4 (Human)
Rank order of potency: CCK-8, CCK-39, CCK-33, CCK-58 ≥ gastrin-17, desulfated cholecystokinin-8, CCK-4 (Mouse)
Rank order of potency: CCK-8, CCK-39, CCK-33, CCK-58 ≥ gastrin-17, desulfated cholecystokinin-8, CCK-4 (Rat)